Autophagy in Ocular Diseases
The role of autophagy in ocular health: mechanisms, pathologies, and therapeutic strategies. Mingyu Huang, et al. Biol Direct. 2026;21(NA). PMC13285444, F5

The Role of Autophagy in Ocular Diseases. This schematic illustrates the complex involvement of autophagy in the pathogenesis of various ocular disorders, including age-related macular degeneration, glaucoma, cataract, diabetic retinopathy, retinal dystrophies, and retinal detachment. It particularly emphasizes how autophagy exerts dual roles in maintaining cellular homeostasis, metabolic reprogramming, immune surveillance, and regulation of cell death pathways, thereby critically influencing disease progression. mTOR, mechanistic target of rapamycin; AMPK, AMP-activated protein kinase; Beclin1, Beclin1; Atg, autophagy-related gene; LC3, microtubule-associated protein 1 A/1B-light chain 3; HIF-1α, hypoxia-inducible factor 1-alpha; ROS, reactive oxygen species; ​​Ca²⁺​, calcium ion; A2E, N-retinylidene-N-retinylethanolamine; HSP70, heat shock protein 70; HDL, high-density lipoprotein; DNA, deoxyribonucleic acid; RPE, retinal pigment epithelium; LMP, lysosomal membrane permeabilization; ER, endoplasmic reticulum; TXNIP, thioredoxin-interacting protein; NF-κB, nuclear factor kappa-light-chain-enhancer of activated B cells; PINK1, PTEN-induced putative kinase 1; SIRT1, sirtuin 1; FOXO, forkhead box O; HMGB1,high-mobility group box 1; ERCC6; excision repair cross-complementation group 6; VCP, valosin-containing protein

Automatic matches of the figure's words to Homo sapiens gene names (unchecked): MTOR, TXNIP, ERCC6, VCP, ATG3, ATG7, IL1B
